Candidate Homo sapiens genes, from OCR of the figure and alias matching: NRAS, PTEN, ARAF, BRAF, PRKD3, MTOR, RB1

Caption: Multiple acquired (shown in green) and intrinsic (shown in pink) mechanisms of BRAF inhibitor resistance have been identified. Chronic BRAF inhibition can lead to activation of the MAPK pathway through acquisition of secondary NRAS Q61K mutations, RAF isoform (ARAF>BRAF>CRAF) signal switching, truncation of BRAF to a BRAF inhibitor refractory form, MEK1 C121S mutation as well as increased COT expression which has been linked to intrinsic as well as acquired resistance. RTK signaling via IGF1R and PDGFRb can also activate the MAPK and the PI3K/AKT pathways. Intrinsic mechanisms of resistance have been associated with amplification of cyclin D1 or RB1 inactivation allowing cells to continue through the cell cycle. Loss of PTEN and genetic alterations in PIK3CA and AKT3 are associated with de novo resistance by increasing PI3K/AKT activity while PRKD3 activation can increase both MAPK and PI3K/AKT signaling.
Paper: Targeting Mutant BRAF in Melanoma: Current Status and Future Development of Combination Therapy Strategies. Ragini Kudchadkar, et al. Cancer J. ;18(2):124-131. PMC3314865, F3
Pathway figure: Targeting Mutant BRAF in Melanoma: Current Status and Future Development of Combination Therapy Strategies
